Pathway: dimethylallyl diphosphate biosynthesis
Organism: Salmonella paratyphi B (strain ATCC BAA-1250 / SPB7)

Class: Isoprenoid biosynthesis

Sub-pathway: dimethylallyl diphosphate from (2E)-4-hydroxy-3-methylbutenyl diphosphate
Step 1 of 1: 4-hydroxy-3-methylbut-2-enyl diphosphate reductase, gene ispH (SPAB_00059), UniProt A9MYG8, EC 1.17.7.4
  isopentenyl diphosphate + 2 oxidized [2Fe-2S]-[ferredoxin] + H2O = (2E)-4-hydroxy-3-methylbut-2-enyl diphosphate + 2 reduced [2Fe-2S]-[ferredoxin] + 2 H(+) [RHEA:24488]
  dimethylallyl diphosphate + 2 oxidized [2Fe-2S]-[ferredoxin] + H2O = (2E)-4-hydroxy-3-methylbut-2-enyl diphosphate + 2 reduced [2Fe-2S]-[ferredoxin] + 2 H(+) [RHEA:24825]
  Cofactors: [4Fe-4S] cluster
  Evidence for the pathway: by sequence model

Sub-pathway: dimethylallyl diphosphate from isopentenyl diphosphate
Step 1 of 1: Isopentenyl-diphosphate Delta-isomerase, gene idi (SPAB_03786), UniProt A9N3L5, EC 5.3.3.2
  isopentenyl diphosphate = dimethylallyl diphosphate [RHEA:23284]
  Cofactors: Mg(2+), Mn(2+)
  Location: Cytoplasm
  Evidence for the pathway: by sequence model
